Target: SGIP1
Organism: Homo sapiens
Identifier: Q9BQI5
Protein name: SH3-containing GRB2-like protein 3-interacting protein 1

Regulation collected from pathway and interaction resources:
1. AR (Androgen receptor) regulates transcription of SGIP1 [HTRIdb; PMID 20610535]
2. TRIM28 (Transcription intermediary factor 1-beta) regulates transcription of SGIP1 [PAZAR; PMID 17542650]
3. Binding partners, no direction known: EPS15 [HINT, Lit-BM-17; PMID 26822536, 27237791, 33961781]

Intercellular roles and location: intracellular